Bacillaene biosynthesis: steps and enzymes across species

Class: Antibiotic biosynthesis. Curated in 2 organisms.

Members:
- Polyketide biosynthesis acyl-carrier-protein AcpK, 1 protein
- Probable polyketide biosynthesis zinc-dependent hydrolase PksB (EC 3.-.-.-), 1 protein
- Polyketide biosynthesis malonyl CoA-acyl carrier protein transacylase PksC (EC 2.3.1.39), 1 protein: holo-[ACP] + malonyl-CoA = malonyl-[ACP] + CoA
- Polyketide biosynthesis acyltransferase homolog PksD (EC 2.3.1.-), 1 protein
- Polyketide biosynthesis protein PksE (EC 2.3.1.39), 1 protein: holo-[ACP] + malonyl-CoA = malonyl-[ACP] + CoA
- Polyketide biosynthesis malonyl-ACP decarboxylase PksF (EC 4.1.1.87), 1 protein: malonyl-[ACP] + H(+) = acetyl-[ACP] + CO2
- Polyketide biosynthesis 3-hydroxy-3-methylglutaryl-ACP synthase PksG (EC 2.3.3.-), 1 protein: 3-oxobutanoyl-[ACP] + acetyl-[ACP] + H2O = (3S)-hydroxy-3-methylglutaryl-[ACP] + holo-[ACP] + H(+)
- Bacillaene synthase dehydratase PksH (EC 4.2.1.-), 1 protein
- Bacillaene synthase decarboxylase PksI (EC 4.-.-.-), 1 protein
- Polyketide synthase PksJ, 1 protein
- Polyketide synthase PksL, 1 protein
- Polyketide synthase PksM, 1 protein
- Polyketide synthase PksN (EC 2.3.1.-), 1 protein
- Polyketide synthase PksR (EC 2.3.1.-), 1 protein
- Polyketide biosynthesis cytochrome P450 PksS (EC 1.14.-.-), 1 protein
- Probable polyketide biosynthesis zinc-dependent hydrolase BaeB (EC 3.-.-.-), 1 protein
- Polyketide biosynthesis malonyl CoA-acyl carrier protein transacylase BaeC (EC 2.3.1.39), 1 protein: holo-[ACP] + malonyl-CoA = malonyl-[ACP] + CoA
- Polyketide biosynthesis acyltransferase homolog BaeD (EC 2.3.1.-), 1 protein
- Polyketide biosynthesis protein BaeE (EC 2.3.1.39), 1 protein: holo-[ACP] + malonyl-CoA = malonyl-[ACP] + CoA
